Pathway figure: PD-L1/PD-1 signaling pathway and the correlated network
Paper: Progresses and Perspectives of Anti-PD-1/PD-L1 Antibody Therapy in Head and Neck Cancers. Bo Yang, et al. Front Oncol. 2018;8:563. PMC6279860, F2
Text mining of the figure suggests these Homo sapiens genes: BATF, TF, ZAP70, LCK, CD28, EGFR, EGF

Caption: PD-L1/PD-1 signaling pathway and the correlated network. Interaction between PD-L1 and PD-1 on T cells results in inhibition of Zap70 phosphorylation and PI3K activation, and finally attenuates TCR signaling, CD28 mediated co-stimulation, NF-κB, and AP-1 activation, and IL2 production. Through inhibition of T cell via overexpression of PD-L1, cancer cells evade the host immune system.
